MNXR200780: L-serine--[L-seryl-carrier protein] ligase

Reaction: holo-[peptidyl-carrier protein] (MNXM1090317) + ATP (MNXM3) + L-serine (MNXM737787) = diphosphate (MNXM11) + L-seryl-[peptidyl-carrier protein] (MNXM1563207) + AMP (MNXM728294)
Not balanced or not checked.
Compounds:
- holo-[peptidyl-carrier protein] (MNXM1090317; rheaG:11480)
- ATP (MNXM3; chebi:30616), C10H12N5O13P3, charge -4, SMILES NC1=NC=NC2=C1N=CN2[C@@H]1O[C@H](COP(=O)([O-])OP(=O)([O-])OP(=O)([O-])[O-])[C@@H](O)[C@H]1O
- L-serine (MNXM737787; chebi:33384), C3H7NO3, charge 0, SMILES [NH3+][C@@H](CO)C(=O)[O-]
- diphosphate (MNXM11; chebi:33019), HO7P2, charge -3, SMILES [H]OP(=O)([O-])OP(=O)([O-])[O-]
- L-seryl-[peptidyl-carrier protein] (MNXM1563207; rheaG:15913)
- AMP (MNXM728294; chebi:456215), C10H12N5O7P, charge -2, SMILES NC1=NC=NC2=C1N=CN2[C@@H]1O[C@H](COP(=O)([O-])[O-])[C@@H](O)[C@H]1O
EC numbers: 6.2.1.72 (L-serine--[L-seryl-carrier protein] ligase)

The same reaction in each source database:
- Rhea 61704: holo-[peptidyl-carrier protein] + L-serine + ATP = L-seryl-[peptidyl-carrier protein] + AMP + diphosphate
